11,11'-dideoxyverticilin
Homo sapiens, Comparative Toxicogenomics Database, MeSH C490191

11,11'-dideoxyverticilin results in increased phosphorylation of protein:
- CHEK2 (PMID 15963507)

Interactions in context:
- 11,11'-dideoxyverticilin results in increased expression of and results in increased phosphorylation of MAPK14 protein (PMID 15963507)
- SB 203580 inhibits the reaction [11,11'-dideoxyverticilin results in increased expression of and results in increased phosphorylation of MAPK14 protein] (PMID 15963507)
- 11,11'-dideoxyverticilin results in increased expression of and results in increased phosphorylation of TP53 protein (PMID 15963507)
